MNXR109573: R05425

Reaction: NADH + H(+) + ethylbenzene + O2 = (S)-1-phenylethanol + NAD(+) + H2O
Mass and charge balanced.
EC numbers: 1.14.12.12 (naphthalene 1,2-dioxygenase)

The same reaction in each source database:
- KEGG R05425: Ethylbenzene + Oxygen + NADH + H+ <=> (S)-1-Phenylethanol + NAD+ + H2O
- ModelSEED rxn11656 (R05425): NADH + O2 + H+ + Ethylenzene = H2O + NAD + (S)-1-Phenylethanol
